Pathway: AMP biosynthesis via de novo pathway
Organism: Thermotoga maritima (strain ATCC 43589 / DSM 3109 / JCM 10099 / NBRC 100826 / MSB8)

Class: Purine metabolism

Sub-pathway: AMP from IMP
Step 1 of 2: Adenylosuccinate synthetase, gene purA (TM_1096), UniProt Q9X0I1, EC 6.3.4.4
  IMP + L-aspartate + GTP = N(6)-(1,2-dicarboxyethyl)-AMP + GDP + phosphate + 2 H(+) [RHEA:15753]
  Cofactors: Mg(2+)
  Location: Cytoplasm
  Function: Plays an important role in the de novo pathway of purine nucleotide biosynthesis. Catalyzes the first committed step in the biosynthesis of AMP from IMP.
  Evidence for the pathway: by sequence model
Step 2 of 2: Adenylosuccinate lyase, gene purB (TM_1095), UniProt Q9X0I0, EC 4.3.2.2
  N(6)-(1,2-dicarboxyethyl)-AMP => fumarate + AMP [RHEA:16853]
  (2S)-2-[5-amino-1-(5-phospho-beta-D-ribosyl)imidazole-4-carboxamido]succinate => 5-amino-1-(5-phospho-beta-D-ribosyl)imidazole-4-carboxamide + fumarate [RHEA:23920]
